# hsa-miR-3675-5p

Organism: Homo sapiens
Source: miRTarBase
Content: experimentally tested microRNA to target interactions; genes are those of the organism named

Weak evidence from HITS-CLIP, PMID 19536157 (3):
FBXO46, SYNDIG1L, HACD4

Weak evidence from HITS-CLIP, PMID 23313552 (2):
- TEX261 (testis expressed 261)
- TBPL1 (TATA-box binding protein like 1)

Weak evidence from HITS-CLIP, PMID 23824327 (4):
- ASB6 (ankyrin repeat and SOCS box containing 6)
- DNMBP (dynamin binding protein)
- SFT2D2 (SFT2 domain containing 2)
- ZNF616 (zinc finger protein 616)

Weak evidence from HITS-CLIP, PMID 27418678 (2):
- GRIK2 (glutamate ionotropic receptor kainate type subunit 2)
- APOBEC3C (apolipoprotein B mRNA editing enzyme catalytic subunit 3C)

Weak evidence from PAR-CLIP, PMID 20371350 (2):
- CDADC1 (cytidine and dCMP deaminase domain containing 1)
- TIMM8A (translocase of inner mitochondrial membrane 8A)

Weak evidence from PAR-CLIP, PMID 21572407 (2):
PPP2CA PUM2

Weak evidence from PAR-CLIP, PMID 22291592 (1):
MORC2

Weak evidence from PAR-CLIP, PMID 23446348 (5):
NONO HNRNPUL1 H2AX MAP7D1 DNASE2

Weak evidence from PAR-CLIP, PMID 23592263 (12):
AP1G1, CAD, DUSP18, HSP90AB1, LMBR1L, MRPL34, MTMR12, PAX5, PEDS1, PEDS1-UBE2V1, UBE2V1, ZNF426

Weak evidence from PAR-CLIP, PMID 24398324 (1):
- PFN1 (profilin 1)

Weak evidence from PAR-CLIP, PMID 26701625 (8):
STK4 BAP1 RHOB ZCCHC3 PTMS RBM23 IP6K1 EPHA2

Weak evidence from PAR-CLIP, PMID 27292025 (3):
- G6PC3 (glucose-6-phosphatase catalytic subunit 3)
- NIPAL3 (NIPA like domain containing 3)
- OTUD4 (OTU deubiquitinase 4)
